Organism: Trichomonas vaginalis

Sub-pathway: L-homocysteine from S-adenosyl-L-homocysteine
Step 1 of 1: Adenosylhomocysteinase, UniProt P51540, EC 3.13.2.1
  S-adenosyl-L-homocysteine + H2O = L-homocysteine + adenosine [RHEA:21708]
  Cofactors: NAD(+)
  Function: Adenosylhomocysteine is a competitive inhibitor of S-adenosyl-L-methionine-dependent methyl transferase reactions; therefore adenosylhomocysteinase may play a key role in the control of methylations via regulation of the intracellular concentration of adenosylhomocysteine.

Pathway: L-homocysteine biosynthesis (amino-acid biosynthesis) in Trichomonas vaginalis.
